Organism: Bacillus cereus (strain 03BB102)

Sub-pathway: phosphatidylethanolamine from CDP-diacylglycerol
Step 2 of 2: Phosphatidylserine decarboxylase proenzyme, gene psd (BCA_4449), UniProt C1ESN2, EC 4.1.1.65
  a 1,2-diacyl-sn-glycero-3-phospho-L-serine + H(+) = a 1,2-diacyl-sn-glycero-3-phosphoethanolamine + CO2 [RHEA:20828]
  Cofactors: pyruvate
  Location: Cell membrane; Peripheral membrane protein
  Evidence for the pathway: by sequence model

Pathway: phosphatidylethanolamine biosynthesis (phospholipid metabolism) in Bacillus cereus (strain 03BB102).
